Curated chemical-gene interactions, Comparative Toxicogenomics Database
Organism: Homo sapiens

The compound results in decreased secretion of protein:
- SDC1, SDC4 (PMID 19875451)

Compound: (2R, 3S)-2-(((4-(2-butynyloxy)phenyl)sulfonyl)amino)-N,3-dihydroxybutanamide (MeSH C499807)
